Organism: Caenorhabditis elegans
EC: 3.2.2.6
Specific function: NAD(+) hydrolase, which plays a key role in non-apoptotic cell death by regulating NAD(+) metabolism (PubMed:27671644). In response to stress, homooligomerizes and catalyzes cleavage of NAD(+) into ADP-D-ribose (ADPR) and nicotinamide; NAD(+) cleavage promoting non-apoptotic neuronal cell death (PubMed:31439792). In males, involved in non-apoptotic death of the linker cell which guides gonad elongation during larval development (PubMed:22363008). Required for both innate immune response and specification of AWC(OFF) neuron (PubMed:15048112, PubMed:15123841, PubMed:15625192). During late embryogenesis, it acts downstream of CAMKII (unc-43) to regulate specification of asymmetric odorant receptors in AWC(OFF) neuron via the nsy-1/ASK1 pmk-1/p38 MAP kinase signaling cascade. Required to localize nsy-1 to postsynaptic regions of AWC neuron, suggesting that it may act by assembling a signaling complex that regulate odorant receptor expression (PubMed:15625192). Also plays a central role in resistance to infection to a broad range of bacterial and fungi pathogens, possibly by activating pmk-1, independently of the NF-kappa-B pathway. Required for expression of antimicrobial peptides nlp-29 and nlp-31 (PubMed:15048112, PubMed:15123841). Its role in immune response and neuron specification may be mediated by the same nsy-1/ASK1 pmk-1/p38 MAP kinase cascade signaling pathway (PubMed:15048112, PubMed:15123841, PubMed:15625192). Involved in the response to anoxic conditions probably by activating the p38 pathway composed of nsy-1/sek-1/pmk-1 (PubMed:21212236). Involved in regulation of the serotonergic response of ADF neurons to pathogenic food (PubMed:23505381). In addition, plays a role in the up-regulation of gcs-1 upon arsenite treatment, most likely through activation of pmk-1, to confer protection against toxicity induced by heavy metals (PubMed:25204677).Regulates expression of antimicrobial peptide nlp-29 in response to fungal infection or physical injury.
Domains: SAM_2 (PF07647), SAM_1 (PF00536), TIR_2 (PF13676)

Gene Ontology
Biological process: negative regulation of gene expression; nervous system development; response to axon injury; signal transduction; positive regulation of transcription from RNA polymerase II promoter; activation of MAPK activity; protein localization; defense response to bacterium; regulation of neuron death; NAD catabolic process; defense response to fungus; negative regulation of MyD88-independent toll-like receptor signaling pathway; positive regulation of neuron death; cell-cell signaling involved in cell fate commitment; positive regulation of transcription from RNA polymerase II promoter involved in defense response to Gram-negative bacterium; positive regulation of gene expression; innate immune response
Cellular component: axon cytoplasm; dendrite
Molecular function: NAD+ nucleosidase activity; small GTPase binding; signaling adaptor activity; NAD+ nucleotidase, cyclic ADP-ribose generating; NAD(P)+ nucleosidase activity; protein kinase binding; identical protein binding

References
PMID 15123841, PMID 27671644, PMID 31439792, PMID 9851916, PMID 15048112, PMID 15625192, PMID 18394898, PMID 21212236, PMID 22363008, PMID 23505381, PMID 25204677

Protein: NAD(+) hydrolase tir-1 (gene TIR-1, UniProt Q86DA5, HMDBP12393); also called NADase tir-1, Neuronal symmetry protein 2, SARM1 homolog, Sterile alpha and TIR motif-containing protein tir-1